# 1,2-alpha-glucosylglycerol phosphorylase
EC 2.4.1.332
Class: Transferases > Glycosyltransferases > Hexosyltransferases
Systematic name: 2-O-alpha-D-glucopyranosyl-glycerol:phosphate beta-D-glucosyltransferase
Also called: 2-O-alpha-D-glucopyranosylglycerol phosphorylase

Reaction:
  2-O-alpha-D-glucopyranosyl-glycerol + phosphate = beta-D-glucose 1-phosphate + glycerol

Reactions in KEGG:
  2-O-(alpha-D-Glucopyranosyl)glycerol + Orthophosphate <=> beta-D-Glucose 1-phosphate + Glycerol (R11127)

Substrates:
  2-O-alpha-D-glucopyranosyl-glycerol; phosphate

Products:
  beta-D-glucose 1-phosphate; glycerol

Comment:
  The enzyme has been isolated from the bacterium Bacillus selenitireducens. In the absence of glycerol the enzyme produces alpha-D-glucopyranose and phosphate from beta-D-glucopyranose 1-phosphate. In this reaction the glucosyl residue is transferred to a water molecule with an inversion of the anomeric conformation.

Orthologs:
  1,2-alpha-glucosylglycerol phosphorylase (ggp, K21355)

History:
  EC 2.4.1.332 created 2014

References:
  Nihira T et al. 2-O-alpha-D-glucosylglycerol phosphorylase from Bacillus selenitireducens MLS10 possessing hydrolytic activity on beta-D-glucose 1-phosphate. PLoS One 9:e86548 (2014) PMID:24466148
  Touhara KK et al. Structural basis for reversible phosphorolysis and hydrolysis reactions of 2-O-alpha-glucosylglycerol phosphorylase. J Biol Chem 289:18067-75 (2014) PMID:24828502
